Pathway figure: GRH biosynthetic pathway in radish roots
Paper: Induction of Glucoraphasatin Biosynthesis Genes by MYB29 in Radish (Raphanus sativus L.) Roots. Ji-Nam Kang, et al. Int J Mol Sci. 2020 Aug;21(16):5721. PMC7461053, F9
Text mining of the figure suggests these Homo sapiens genes: GNRH1

Caption: GRH biosynthetic pathway in radish roots. The dotted arrow in the side chain elongation step indicates the putative function of the unknown enzyme.
